# Buerger disease
KEGG disease H01625
Also called: Thromboangiitis obliterans
Category: Immune system disease

Buerger disease, also known as thromboangiitis obliterans, is a nonatherosclerotic, inflammatory disease that most commonly affects the small and medium-sized arteries and veins in the upper and lower extremities. Cigarette smoking has been implicated as the main etiology of the disease. Although Buerger's disease has a worldwide distribution, it is more prevalent in the Middle East and Far East and classically develops in male smokers younger than 45 years. There may be a predisposition to development of Buerger's disease, although no gene has been identified to date. The most common symptom is pain at rest and claudication in the affected hands or feet. Other symptoms include cold insensitivity, diminished peripheral pulses, cyanosis, skin atrophy, and reduced hair growth. As the disease progresses, patients will develop ischemic ulcerations and eventually gangrene. Abstinence from smoking is the definitive treatment to prevent disease progression. Medical line of treatment with vasodilators, pentoxyfylline, and cilostazol may help improve pain-free walking distance but cannot prevent disease progression. Surgical treatment in form of revascularization and sympathectomy increases peripheral blood flow and decreases the rate of amputations. Newer therapy with prostaglandins, bosentan, and stem cell therapy has shown promising results.

[Drugs]
- Isoxsuprine hydrochloride

[Parent group]
- Chronic arterial occlusive disease

[Classification]
- Human diseases in ICD-11 classification > 04 Diseases of the immune system > Nonorgan specific systemic autoimmune disorders > 4A44  Vasculitis

[Cross-references]
- ICD-11: 4A44.8
- MeSH: D013919
- OMIM: 211480

[References]
- Rivera-Chavarria IJ and Brenes-Gutierrez JD. Thromboangiitis obliterans (Buerger's disease). Ann Med Surg (Lond) 7:79-82 (2016) doi:10.1016/j.amsu.2016.03.028
- Sinclair NR and Laub DR. Thromboangiitis Obliterans (Buerger's Disease). Eplasty 15:ic22 (2015)
- Vijayakumar A et al. Thromboangiitis Obliterans (Buerger's Disease)-Current Practices. Int J Inflam 2013:156905 (2013) doi:10.1155/2013/156905
